Pathway: ubiquinone biosynthesis
Organism: Klebsiella pneumoniae subsp. pneumoniae (strain ATCC 700721 / MGH 78578)

Class: Cofactor biosynthesis

Member: 4-hydroxybenzoate octaprenyltransferase, gene ubiA (KPN78578_43590), UniProt A6TGU9, EC 2.5.1.39
  all-trans-octaprenyl diphosphate + 4-hydroxybenzoate = 4-hydroxy-3-(all-trans-octaprenyl)benzoate + diphosphate [RHEA:27782]
  Cofactors: Mg(2+)
  Location: Cell inner membrane; Multi-pass membrane protein
  Function: Catalyzes the prenylation of para-hydroxybenzoate (PHB) with an all-trans polyprenyl group. Mediates the second step in the final reaction sequence of ubiquinone-8 (UQ-8) biosynthesis, which is the condensation of the polyisoprenoid side chain with PHB, generating the first membrane-bound Q intermediate 3-octaprenyl-4-hydroxybenzoate.
  Evidence for the pathway: by sequence model
Member: Chorismate pyruvate-lyase, gene ubiC (KPN78578_43580), UniProt A6TGU8, EC 4.1.3.40
  chorismate = 4-hydroxybenzoate + pyruvate [RHEA:16505]
  Location: Cytoplasm
  Function: Removes the pyruvyl group from chorismate, with concomitant aromatization of the ring, to provide 4-hydroxybenzoate (4HB) for the ubiquinone pathway.
  Evidence for the pathway: by sequence model
Member: 3-octaprenyl-4-hydroxybenzoate carboxy-lyase, gene ubiD (KPN78578_42810), UniProt A6TGM1, EC 4.1.1.98
  a 4-hydroxy-3-(all-trans-polyprenyl)benzoate + H(+) = a 2-(all-trans-polyprenyl)phenol + CO2 [RHEA:41680]
  Cofactors: prenylated FMN, Mn(2+)
  Location: Cell membrane; Peripheral membrane protein
  Function: Catalyzes the decarboxylation of 3-octaprenyl-4-hydroxy benzoate to 2-octaprenylphenol, an intermediate step in ubiquinone biosynthesis.
  Evidence for the pathway: by sequence model
Member: Ubiquinone/menaquinone biosynthesis C-methyltransferase UbiE, gene ubiE (KPN78578_42730), UniProt A6TGL3, EC 2.1.1.163, 2.1.1.201
  a 2-demethylmenaquinol + S-adenosyl-L-methionine = a menaquinol + S-adenosyl-L-homocysteine + H(+) [RHEA:42640]
  a 2-methoxy-6-(all-trans-polyprenyl)benzene-1,4-diol + S-adenosyl-L-methionine = a 5-methoxy-2-methyl-3-(all-trans-polyprenyl)benzene-1,4-diol + S-adenosyl-L-homocysteine + H(+) [RHEA:28286]
  Evidence for the pathway: by sequence model
Member: Ubiquinone biosynthesis O-methyltransferase, gene ubiG (KPN78578_25970), UniProt A6TBT7, EC 2.1.1.222, 2.1.1.64
  a 3-demethylubiquinol + S-adenosyl-L-methionine = a ubiquinol + S-adenosyl-L-homocysteine + H(+) [RHEA:44380]
  a 3-(all-trans-polyprenyl)benzene-1,2-diol + S-adenosyl-L-methionine = a 2-methoxy-6-(all-trans-polyprenyl)phenol + S-adenosyl-L-homocysteine + H(+) [RHEA:31411]
  Evidence for the pathway: by sequence model
Regulator: Probable protein kinase UbiB, gene ubiB (KPN78578_42750), UniProt A6TGL5, EC 2.7.-.-
  Location: Cell inner membrane; Multi-pass membrane protein
  Function: Is probably a protein kinase regulator of UbiI activity which is involved in aerobic coenzyme Q (ubiquinone) biosynthesis.
